Organism: Homo sapiens

Ligands in cell-cell communication lists:
- MOG (Myelin-oligodendrocyte glycoprotein): listed by Cellinker (via LIANA)

Receptor: LRIG1
Protein name: Leucine-rich repeats and immunoglobulin-like domains protein 1